TBC1D7 mutation
KEGG variant 51256v1, Homo sapiens
Type: Loss of function
Gene: TBC1D7  TBC1 domain family member 7

[Variations]
  mutations; OmimVar: 612655

[Networks]
  mTOR signaling (nt06522)

[Diseases]
  Autosomal recessive macrocephaly/megalencephaly syndrome (H02446)

[References]
  Capo-Chichi JM et al. Disruption of TBC1D7, a subunit of the TSC1-TSC2 protein complex, in intellectual disability and megalencephaly. J Med Genet 50:740-4 (2013) PMID:23687350
